Drug: Gemifloxacin mesylate (USAN)
KEGG drug D02471
Also called: Factive (TN)

Properties:
- Formula: C18H20FN5O4. CH4SO3
- Exact mass: 485.1380
- Mol weight: 485.49

Efficacy:
- Antibacterial, Nucleic acid biosynthesis inhibitor

Targets:
- DNA gyrase
- topoisomerase IV

Class:
- Antibacterial
- DG01550  Quinolone
- DG01549  Fluoroquinolone

Classification:
- Anatomical Therapeutic Chemical (ATC) classification > J ANTIINFECTIVES FOR SYSTEMIC USE > J01 ANTIBACTERIALS FOR SYSTEMIC USE > J01M QUINOLONE ANTIBACTERIALS > J01MA Fluoroquinolones > J01MA15 Gemifloxacin
- Drug groups > Antibacterial > DG01550  Quinolone > DG01549  Fluoroquinolone > DG00627  Gemifloxacin
- Antimicrobials > Antibacterials > Nucleic acid synthesis inhibitor > Fluoroquinolone
- New drug approvals in the USA [br08319.html] > New molecular entities and new therapeutic biological products
- New drug approvals in the USA, Europe and Japan [br08328.html] > Approval dates by FDA, EMA and PMDA

Comment:
- ATC code: J01MA15
- Chemical structure group: DG00627

Cross-references:
- CAS: 210353-53-0
- PubChem: 7849527
- LigandBox: D02471
